Ortholog: DDB1- and CUL4-associated factor 5
KEGG ortholog K11800
Symbol: DCAF5, BCRP2

[Functional classification]
  KEGG Orthology (KO) > Brite Hierarchies > Protein families: genetic information processing > Ubiquitin system
  Ubiquitin system > Ubiquitin ligases (E3) > Multi subunit type E3 > Cul4 complex > Target recognizing subunit (DCAF)

[Genes in model organisms]
  Homo sapiens (human): DCAF5
  Mus musculus (house mouse): Dcaf5
  Drosophila melanogaster (fruit fly): CG42233
  Caenorhabditis elegans (nematode): R11D1.1
  Rattus norvegicus (rat): Dcaf5
  Danio rerio (zebrafish): dcaf5

[References]
  Jin J et al. A family of diverse Cul4-Ddb1-interacting proteins includes Cdt2, which is required for S phase destruction of the replication factor Cdt1. Mol Cell 23:709-21 (2006) PMID:16949367
